Cam-PDE 1 activation

Organism: Homo sapiens
Source: Reactome R-HSA-111957

Parent pathway: Calmodulin induced events

Human Ca2+/calmodulin-dependent phosphodiesterase PDE1 is activated by the binding of calmodulin in the presence of Ca(2+). PDE1 has three subtypes PDE1A, PDE1B and PDE1C and their role is to hydrolyze both cGMP and cAMP. Their role is to antagonize the increased concentration of the intracellular second messengers determined by the synthetic activity of the adenylate cyclase enzymes thus governing intracellular cAMP dynamics in response to changes in the cytosolic Ca2+ concentration. PDE1 are mainly cytosolic but different isoforms are expressed in different tissues.
PMID: 10442095, 16786160

Steps in order:

Step 1. Calmodulin activates Cam-PDE 1
Increased Ca2+ levels, acting via calmodulin, can activate PDE which can then act upon cAMP.
Inputs: PDE1 dimers
Outputs: activated PDE1 dimers
Compartment: cytosol
Activators (+): CALM1:4xCa2+
Where:
  PDE1 dimers = any of Cam-PDE 1A homodimer, Cam-PDE 1B homodimer, Cam-PDE 1C homodimer
  Cam-PDE 1A homodimer = complex of 2 PDE1A
  Cam-PDE 1B homodimer = complex of 2 PDE1B
  Cam-PDE 1C homodimer = complex of 2 PDE1C
  activated PDE1 dimers = any of activated PDE1A dimer, activated PDE1B dimer, activated PDE1C dimer
  activated PDE1A dimer = complex of 2 activated PDE1A
  activated PDE1B dimer = complex of 2 Cam-PDE 1B (PDE1B)
  activated PDE1C dimer = complex of 2 hCam-3 (PDE1C)
  CALM1:4xCa2+ = complex of 4 Ca2+, CALM1
PMID: 15272012, 18335582
Follows, from another pathway: Calcium binds calmodulin (in Inactivation, recovery and regulation of the phototransduction cascade)
Next: step 2

Step 2. cAMP hydrolysis by Cam-PDE 1
Phosphodiesterases (PDEs) hydrolyze cAMP and cGMP, inactivating these second messengers.
Inputs: cAMP + H2O
Outputs: AMP + H+
Compartment: cytosol
Enzyme or catalyst: activated PDE1 dimers, calmodulin-activated dual specificity 3',5'-cyclic-GMP, 3',5'-cyclic-AMP phosphodiesterase activity (EC 3.1.4.35)
Where:
  cAMP = 3',5'-cyclic AMP(1-)
PMID: 17726023
Follows, from another pathway: ATP => 3',5'-cyclic AMP + diphosphate (in Vasopressin regulates renal water homeostasis via Aquaporins); Adenylate cyclase produces cAMP (in FCGR3A-mediated IL10 synthesis)

Genes (4): CALM1, PDE1A, PDE1B, PDE1C